Reaction: Chloromethylphosphonate + 2-naphthol = 2-Naphthyl chloromethylphosphonate + H2O
Not balanced or not checked.
Compounds:
- Chloromethylphosphonate (MNXM164672; sabiorkM:26619)
- 2-naphthol (MNXM4973; chebi:10432), C10H8O, charge 0, SMILES OC1=CC=C2C=CC=CC2=C1
- 2-Naphthyl chloromethylphosphonate (MNXM165981; sabiorkM:26621)
- H2O (WATER; mnx:WATER), H2O, charge 0, SMILES [H]O[H]

The same reaction in each source database:
- SABIO-RK: H2O + 2-Naphthyl chloromethylphosphonate = beta-Naphthol + Chloromethylphosphonate

Names: phosphodiesterase I
EC numbers: 3.1.4.1 (phosphodiesterase I)
Source identifiers: SABIO-RK 11486
MetaNetX MNXR130539
